Organism: Bos taurus
Assembly: Homotrimer.

Components:
COL3A1 (Collagen alpha-1(III) chain, UniProt P04258), 3 copies

Evidence: biological system reconstruction evidence based on orthology evidence used in manual assertion (ECO:0005544)
References: PMID 1916105, PMID 17876790

Complex: Collagen type III trimer
Complex Portal accession: CPX-3106
Also called: Type III collagen

Occurs in most soft connective tissues. Bonded to type I collagen (CPX-3101) by covalent lysine-derived cross-links.

Properties: Triple-helices consisting of about 1000 amino acids per chain forming a coiled coil structure. Each polypeptide forms a left-handed helix in which every third residue, glycine, comes into the center of the superhelix. Propeptides (telopeptides) at both ends of the molecular precursor undergo highly complex fibrillogenesis.

Gene Ontology: collagen type III trimer (GO:0005586); collagen fibril organization (GO:0030199); extracellular matrix structural constituent (GO:0005201)